# hsa-miR-192-3p

Organism: Mus musculus
Source: miRTarBase
Content: experimentally tested microRNA to target interactions; genes are those of the organism named

Weak evidence from HITS-CLIP聽, PMID 24038734 (1):
Rab1a
